Organism: Homo sapiens

Steps, following the curated links (steps without a link are placed after those that make their inputs):

Step 1: Translocation
Equation: CiR/Gli3R {fragment} [cytosol] -> CiR/Gli3R {fragment} [nucleus]
Where:
  CiR/Gli3R: any of GLI3, GLI1, GLI2
PMID: 19081070

Step 2: Inactivation
Equation: Smo_act -> Smo
Location: plasma membrane (integral to plasma membrane)
Regulated by: Ptc
Where:
  Smo_act: family of Homo sapiens SMO; Drosophila melanogaster smo
  Smo: family of Homo sapiens SMO; Drosophila melanogaster smo
  Ptc: any of PTCH1, PTCH2
PMID: 8906787, 17916724, 11731473, 15205520, 19081070, 12192414

Step 3: Binding
Equation: Su(fu) + Ci/Gli -> Su(fu):Ci/Gli
Location: cytosol
Where:
  Su(fu): family of Homo sapiens SUFU; Drosophila melanogaster Su(fu)
  Ci/Gli: any of GLI3, GLI1, GLI2
  Su(fu):Ci/Gli = complex of Su(fu), Ci/Gli
PMID: 15803137

Members (sub-pathways included) (21): BTRC, CDKN1A, CDKN1B, CDKN1C, CDKN2A, CDKN2B, CDKN2C, CDKN2D, CUL1, GLI1, GLI2, GLI3, GSK3B, PRKACA, PRKACB, PRKACG, PTCH1, PTCH2, SKP1, SMO, SUFU
Drosophila melanogaster genes: Cul1, Pka-C1, Roc1a, SkpA, Su(fu), slmb, smo

Name of the pathway: Signaling without Hh ( Hedgehog signaling pathway )
INOH (Pathway Commons 12) MI0026155; GO: smoothened signaling pathway (GO:0007224)

Sub-pathways:
- Ci/Gli processing signaling ( Hedgehog signaling pathway ) (followed by: )

PMID: 19081070